Reaction catalysed:
- (3R)-5-guanidino-3-methyl-2-oxopentanoate + L-aspartate = (3R)-3-methyl-L-arginine + oxaloacetate
Rhea reactions: (3R)-5-guanidino-3-methyl-2-oxopentanoate + L-aspartate = (3R)-3-methyl-L-arginine + oxaloacetate (RHEA:78823)
Cofactors recorded on its proteins: pyridoxal 5'-phosphate (2)
Pathways recorded on its proteins:
- Antibiotic biosynthesis (2)

Swiss-Prot proteins (2 in 2 organisms):
- Pseudomonas syringae pv. syringae: mrsB (D5FKJ2)
- Streptomyces arginensis: argM (M1T1K4)

This is EC 2.6.1.126, L-aspartate:5-guanidino-3-methyl-2-oxopentanoate transaminase.
Class: Transferases (EC 2.-.-.-) > Transferring nitrogenous groups (EC 2.6.-.-) > Transaminases (EC 2.6.1.-)
Comments:
- Requires pyridoxal 5'-phosphate.
- The enzyme, characterized from several bacterial species, participates in the biosynthesis of the rare amino acid (3R)-3-methyl-L-arginine.
- The enzyme from Streptomyces arginensis also catalyzes the activity of EC 2.6.1.125.
